Relations of Homo sapiens TRMT1 in HumanCyc, through Pathway Commons
The pairs below are inferred automatically from reactions and complexes. Any citations are for those, not for the pair itself.

TRMT1 catalyses a step that follows the step catalysed by MAT1A [PMID 9175157]; MAT2A [PMID 9175157]; MAT2B [PMID 9175157].
TRMT1 catalyses a step that precedes the step catalysed by AHCY [PMID 18769049]; AHCYL1; AHCYL2.
TRMT1 controls consumption of S-adenosyl-L-methionine zwitterion [PMID 10982862].
TRMT1 controls production of S-adenosyl-L-homocysteine zwitterion [PMID 10982862].